Pathway: D-glucarate degradation
Organism: Rhodococcus opacus (strain B4)

Class: Carbohydrate acid metabolism

Sub-pathway: 2,5-dioxopentanoate from D-glucarate
Step 2 of 2: Probable 5-dehydro-4-deoxyglucarate dehydratase, gene ROP_28690, UniProt C1B5J0, EC 4.2.1.41
  5-dehydro-4-deoxy-D-glucarate + H(+) = 2,5-dioxopentanoate + CO2 + H2O [RHEA:24608]
  Evidence for the pathway: by sequence model
